Automatic matches of the figure's words to Homo sapiens gene names (unchecked): CCR2, ESR2, NOS1, NOS2, NOS3, CAPG, CD46, ITGAL, ITGB2, SELE, SELL, SELP, VCAM1, MTCO2P12, ICAM1, ICAM2, ICAM3, ICAM4, ICAM5

Caption: Summary of anti-inflammatory roles of BSNXD in atherosclerosis. BSNXD upregulates estrogen receptor β (ERβ) pathway mediating nitric oxide synthesis and downregulates malondialdehyde (MDA) production. NO in turn suppresses apoptosis and NF-κB activity in endothelial cells. BSNXD suppresses monocyte chemoattractant protein-1 (MCP-1), and cell adhesion molecules expression in HUVECs via ERβ/NO/NF-κB pathway. Moreover, BSNXD can induce HUVECs to downregulate CCR2, LFA-1 and VLA-4 expression in U937 cells, and in turn inhibit adherence of U937 to injured endothelial cells, which postpones the progression of atherosclerosis
Paper: Anti-inflammatory effects of a Chinese herbal medicine in atherosclerosis via estrogen receptor β mediating nitric oxide production and NF-κB suppression in endothelial cells. L Wang, et al. Cell Death Dis. 2013 Mar;4(3):e551. PMC3615733, F6
Pathway figure: Summary of anti-inflammatory roles of BSNXD in atherosclerosis
